Heparan Sulfate, Mucopolysaccharidosis IIIB and Sulfur Metabolism Disorders
Heparan Sulfate, Mucopolysaccharidosis IIIB and Sulfur Metabolism Disorders. Marta Kaczor-Kamińska, et al. Antioxidants (Basel). 2022 Apr;11(4):678. PMC9026333, F6

Cysteine metabolism map. The catabolism of cysteine involves seven pathways producing pyruvate, hydrogen sulfide, alanine or taurine. (1) In the first step, cysteine is converted to mercaptopyruvate in deamination reaction catalyzed by cysteine transaminase (CGT, EC 2.6.1.3). Subsequently, mercaptopyruvate is changed to pyruvate on the trans-sulfuration way by 3−mercaptopyruvate sulfurtransferase (MPST, EC 2.8.1.2)—the ‘mercaptopyruvate pathway’. Cysteine in reactions catalyzed by (2) cysteine desulfhydrase (CDS, EC 4.4.1.15) and (3) cystathionine β−lyase (CBL, EC 4.4.1.8) is directly converted to pyruvate and H2S (only CBL). (4) D−cysteine is formed from L−cysteine by the action of amino acid racemase (AAR, EC 5.1.1.10). (5) Cysteine is in dynamic equilibrium with cystine, which can be converted to thiocysteine in a reaction catalyzed by cystathionine γ−lyase (CTH, EC 4.4.1.1) and, in the following step, into H2S or persulfide. Conversion of persulfide into thiosulfate is catalyzed by thiosulfate sulfurtransferase (TST, EC 2.8.1.1) in the ‘thiosulfate cycle’. (6) Cysteine is transformed to 3−sulfinoalanine by cysteine dioxygenase (CDO, EC 1.13.11.20) via oxidation of a sulfhydryl group. Then, 3−sulfinoalanine can be converted to: (a) 3−sulfinopyruvate in a reaction catalyzed by aspartate transaminase (AAT, EC 2.6.1.1), which is further transformed to pyruvate; (b) to alanine by desulfinase (EC 4.1.1.12) in the ‘alanine pathway’; and (c) to taurine by sulfinoalanine decarboxylase (CSAD, EC 4.1.1.29) and hypotaurine dehydrogenase (EC 1.8.1.3) in the ‘taurine pathway’. (7) Cysteine can also be transformed to cysteate in reaction catalyzed by cysteine lyase (EC 4.4.1.10) and then to taurine by action of CSAD. Glutamate cystine ligase (GCL, EC 6.3.2.2) and glutathione synthase (GSS, EC 6.3.2.3) catalyze glutathione synthesis from cysteine. Further metabolism between methionine and cysteine is regulated by CTH, cystathionine β−synthase (CBS, EC 4.2.1.22) and methionine synthase (MS, EC 2.1.1.13). Red arrows show changes in sulfur metabolism caused by the GAGs accumulation (modified according to []).

Text mining of the figure suggests these Homo sapiens genes: HLA-DRB1, CBS, GSS, CBL, CTH, CSAD, MPST, TST
Text mining of the figure suggests these Mus musculus genes: Cbs, Gss, Cbl, Cth, Csad, H2-S, Mpst, hsh, Tst, hs
